Eugeniin (cpd07113) in ModelSEED biochemistry

formula C41H29O26, charge -1, mass 936.0; SMILES O=C(O[C@@H]1O[C@@H]2COC(=O)c3cc(O)c(O)c(O)c3-c3c(cc(O)c(O)c3O)C(=O)O[C@H]2[C@H](OC(=O)c2cc(O)c(O)c(O)c2)[C@H]1OC(=O)c1cc(O)c([O-])c(O)c1)c1cc(O)c(O)c(O)c1; InChIKey JCGHAEBIBSEQAD-UUUCSUBKSA-M

Synonyms: Tellimagrandin II; cornustannin 2; tellimagrandin II

KEGG C10224; MetaCyc CPD-8949; ChEBI 145905

Formed in:
- O2 + 2 H+ + Pentagalloyl-beta-D-glucose => 2 H2O + Eugeniin (rxn25104, EC 1.10.3.-)
- O2 + 2 Pentagalloyl-beta-D-glucose => 2 H2O + 2 Eugeniin (rxn42929)
Consumed in:
- O2 + 5 H+ + 2 Eugeniin => 3 H2O + cornusiin E (rxn25105, EC 1.10.3.-)
- O2 + 4 Eugeniin => 2 H2O + 2 cornusiin E (rxn41158)
- O2 + 4 Eugeniin => 2 H2O + 2 cornusiin E (rxn55309)